MNXR172978: reaction in the MetaNetX namespace

Reaction: Pro-Phe-Arg + coumarin 120 = Pro-Phe-Arg-7-Amino-4-methylcoumarin + H2O
Not balanced or not checked.
Compounds:
- Pro-Phe-Arg (MNXM1100252; sabiorkM:31314)
- coumarin 120 (MNXM16857; chebi:51771), C10H9NO2, charge 0, SMILES CC1=CC(=O)OC2=CC(N)=CC=C12
- Pro-Phe-Arg-7-Amino-4-methylcoumarin (MNXM1100253; sabiorkM:31315)
- H2O (WATER; mnx:WATER), H2O, charge 0, SMILES [H]O[H]
EC numbers: 3.4.21

The same reaction in each source database:
- SABIO-RK 15212: H2O + Pro-Phe-Arg-7-Amino-4-methylcoumarin = NH2Mec + Pro-Phe-Arg
